S-adenosyl-L-methionine:methylcob(III)alamin:gentamicin-X2 methyltransferase
KEGG reaction R11294

[Equation]
Methylcobalamin + Gentamicin X2 + S-Adenosyl-L-methionine <=> Vitamin B12 + Antibiotic G-418 + 5'-Deoxyadenosine + L-Methionine

[Compounds]
S-Adenosyl-L-methionine (C00019, C15H22N6O5S)
L-Methionine (C00073, C5H11NO2S)
5'-Deoxyadenosine (C05198, C10H13N5O3)
Vitamin B12 (C05776, C62H88CoN13O14PR)
Methylcobalamin (C06453, C63H91CoN13O14P)
Gentamicin X2 (C17702, C19H38N4O10)
Antibiotic G-418 (C17703, C20H40N4O10)

[Substrate-product pairs]
Gentamicin X2 / Antibiotic G-418 (RC03408)

[Enzymes]
gentamicin X2 methyltransferase (EC 2.1.1.390)
(EC 2.1.1.-)

[Comment]
the second step of three-step reaction (see R13180, R13182+R11294+R13183)

[Cross-references]
RHEA: 77226
